# dTDP-beta-L-daunosamine:epsilon-rhodomycinone beta-L-daunosaminyltransferase
KEGG reaction R06684

Equation:
epsilon-Rhodomycinone + dTDP-beta-L-daunosamine <=> Rhodomycin D + dTDP

Compounds:
- dTDP (C00363, C10H16N2O11P2)
- epsilon-Rhodomycinone (C12425, C22H20O9)
- Rhodomycin D (C12426, C28H31NO11)
- dTDP-beta-L-daunosamine (C12443, C16H27N3O13P2)

Substrate-product pairs:
- dTDP / dTDP-beta-L-daunosamine (RC00005)
- epsilon-Rhodomycinone / Rhodomycin D (RC00049)

Pathways:
- Biosynthesis of type II polyketide products (map01057)
- Biosynthesis of secondary metabolites (map01110)

Enzymes:
- (EC 2.4.1.-)

Orthologs:
- glycosyltransferase (dnrS, K15951)
- glycosyltransferase auxiliary protein (dnrQ, K15952)

Comment:
- glycosyltransferase, dnrS+ dnrQ

Cross-references:
- RHEA: 45763
